Text mining of the figure suggests these Homo sapiens genes: TNF, LTB, LTBR, CD40, RELA, RELB

Caption: Simplified diagram of classical and non-classical NF-κB signaling pathway. NF-κB, nuclear factor-κB, TNF-α, tumor necrosis factor-α; TNFR, tumor necrosis factor receptor; IL, interleukin; LPS, lipopolysaccharide; TLR, Toll-like receptor; IκB, inhibitor of nuclear factor-κB kinase subunit β; P, phosphate group; RelA, transcription factor p65; BAFF, B-cell activating factor; BAFFR, B-cell activating factor receptor; CD40L, CD40 ligand; CD40, tumor necrosis factor receptor superfamily member 5; RANKL, receptor activator of nuclear factor-κB ligand; RANK, receptor activator of NF-κB; LTβ, lymphotoxin β; LTβR, lymphotoxin β receptor; NIK, NF-κB induced kinase; IKKα, inhibitor of κ kinase α; RelB, transcription factor RelB; p52, 52 kDa repressor of the inhibitor of the protein kinase
Paper: Pathogenic role and therapeutic targets of nuclear factor-κB signaling pathway in cancer (Review). Xing Li, et al. Oncol Lett. 2025 Dec;30(6). PMC12521888, F1
Pathway figure: Simplified diagram of classical and non-classical NFKB signaling pathway
